Reaction: glutathione (MNXM490899) + NADP(+) (MNXM5) + L-cysteine (MNXM738068) = S-Glutathionyl-L-cysteine (MNXM5925) + NADPH (MNXM738702)
Mass and charge balanced.

The same reaction in each source database:
- KEGG: L-Cysteine + Glutathione + NADP+ <=> S-Glutathionyl-L-cysteine + NADPH
- MetaCyc: H+ + (glutathion-S-yl)-L-cysteine + NADPH = L-cysteine + glutathione + NADP+
- SABIO-RK: L-Cysteine + NADP+ + Reduced glutathione = H+ + NADPH + S-Glutathionyl-L-cysteine
- ModelSEED: NADP + GSH + L-Cysteine = NADPH + H+ + S-Glutathionyl-L-cysteine

Names: L-cysteine,glutathione:NADP+ oxidoreductase (disulfide-forming); NADPH:CoA-glutathione oxidoreductase; R00900; CoA-glutathione reductase; thioredoxin-disulfide reductase (NADPH); protein-disulfide reductase (glutathione)
EC numbers: 1.8.1.10 (CoA-glutathione reductase); 1.8.1.9 (thioredoxin-disulfide reductase (NADPH)); 1.8.4.2 (protein-disulfide reductase (glutathione))
Source identifiers: KEGG R00900, MetaCyc GSCYSDEG-RXN, SABIO-RK 1222, ModelSEED rxn05910
MetaNetX MNXR106738
